LSM5 (SGD:S000000948)
Organism: Saccharomyces cerevisiae S288C
Type: Gene Ontology causal activity model

Annotated activities:
- LSM5 acts in nuclear-transcribed mRNA catabolic process [PMID 15075370]
- LSM5 acts in mRNA splicing, via spliceosome [PMID 10428970]
Other statements:
- LSM5 (contributes to RNA binding) [PMID 10369684]
- LSM5 (located in nucleolus) [PMID 15075370]
- LSM5 (part of Lsm1-7-Pat1 complex) [PMID 24139796]
- LSM5 (part of U4/U6 x U5 tri-snRNP complex) [PMID 10449419]
- LSM5 (part of U6 snRNP) [PMID 10580475]
- LSM5 (part of sno(s)RNA-containing ribonucleoprotein complex) [PMID 15075370]